RNF40: pathway-derived functional interactions
Reactome functional interaction network. Organism: Homo sapiens.

- RNF40 is functionally linked, without direction, to [same complex, shared input] CDC73, CTR9, H2BC1, H2BC11, H2BC12, H2BC13, H2BC14, H2BC15, H2BC17, H2BC3, H2BC4, H2BC5, H2BC9, LEO1, PAF1, RPS27A, RTF1, SKIC8, UBA52, UBB, UBC, UBE2A, UBE2B, WAC.
- RNF40 is functionally linked, without direction, to [same complex] RNF20.